RNASEH2C mutation
KEGG variant 84153v1, Homo sapiens
Type: Loss of function
Gene: RNASEH2C  ribonuclease H2 subunit C

Variations
mutations; OmimVar: 610330

Networks
DNA replication (nt06509)
CGAS-STING signaling (nt06520)

Diseases
Aicardi-Goutieres syndrome (H00290)

References
Crow YJ et al. Mutations in genes encoding ribonuclease H2 subunits cause Aicardi-Goutieres syndrome and mimic congenital viral brain infection. Nat Genet 38:910-6 (2006) doi:10.1038/ng1842
